Reaction: UDP + (Glc)1(Rib-ol)1(*)2(P)1 = UDP-alpha-D-glucose + (Rib-ol)1(*)2(P)1
Not balanced or not checked.
Compounds:
- UDP (MNXM1102128; chebi:58223), C9H11N2O12P2, charge -3, SMILES O=C1C=CN([C@@H]2O[C@H](COP(=O)([O-])OP(=O)([O-])[O-])[C@@H](O)[C@H]2O)C(=O)N1
- (Glc)1(Rib-ol)1(*)2(P)1 (MNXM174044; seedM:cpd21688)
- UDP-alpha-D-glucose (MNXM1364019; chebi:58885), C15H22N2O17P2, charge -2, SMILES O=C1C=CN([C@@H]2O[C@H](COP(=O)([O-])OP(=O)([O-])O[C@H]3O[C@H](CO)[C@@H](O)[C@H](O)[C@H]3O)[C@@H](O)[C@H]2O)C(=O)N1
- (Rib-ol)1(*)2(P)1 (MNXM174173; seedM:cpd21687)

The same reaction in each source database:
- ModelSEED: UDP-glucose + (Rib-ol)1(*)2(P)1 = UDP + (Glc)1(Rib-ol)1(*)2(P)1

Names: UDP-glucose:poly(ribitol-phosphate) beta-D-glucosyltransferase

Source identifiers: ModelSEED rxn39638
MetaNetX MNXR183102
